Disease: Neurodegeneration and seizures due to copper transport defect
KEGG disease H02736
Category: Nervous system disease

Neurodegeneration and seizures due to copper transport defect (NSCT) is an autosomal recessive infantile-onset syndrome. The condition is characterized by hypotonia, global developmental delay, seizures and rapid brain atrophy. It has been reported that mutations in SLC31A1 cause this syndrome. SLC31A1 encodes a high-affinity copper uptake protein CTR1 that is essential for mammalian development and copper homeostasis.

## Genes
  SLC31A1 (solute carrier family 31 member 1)

## Classification
  Human diseases in ICD-11 classification > 05 Endocrine, nutritional or metabolic diseases > Metabolic disorders > Disorders of metabolite absorption or transport > 5C64  Disorders of mineral absorption or transport

## Cross-references
  ICD-11: 5C64
  OMIM: 620306

## References
  Batzios S et al. Newly identified disorder of copper metabolism caused by variants in CTR1, a high-affinity copper transporter. Hum Mol Genet 31:4121-4130 (2022) doi:10.1093/hmg/ddac156
  Dame C et al. Fatal congenital copper transport defect caused by a homozygous likely pathogenic variant of SLC31A1. Clin Genet 103:585-589 (2023) doi:10.1111/cge.14289
